Organism: Saccharomyces cerevisiae S288C
EC: 2.7.7.72
Location: Mitochondrion. Cytoplasm. Nucleus
General function: Involved in RNA binding
Specific function: This enzyme carries out synthesis of the tRNA CCA terminus without the direction of a template using the multiple accepting and donating subsites within its active site

Metabolites
Adenosine triphosphate; Pyrophosphate; Cytidine triphosphate

Gene Ontology
Function: transferase activity; transferase activity, transferring phosphorus-containing groups; binding; nucleotidyltransferase activity; nucleic acid binding; RNA binding; catalytic activity
Process: metabolic process; macromolecule metabolic process; cellular macromolecule metabolic process; RNA metabolic process; RNA processing

References
PMID 2204621, PMID 9169868, PMID 8175766, PMID 14562106, PMID 18407956

Protein: tRNA nucleotidyltransferase, mitochondrial (CCA1, YER168C, UniProt P21269); also called CCA-adding enzyme, tRNA CCA-pyrophosphorylase, tRNA adenylyltransferase